Hsd3b3, hydroxy-delta-5-steroid dehydrogenase, 3 beta- and steroid delta-isomerase 3 (Mus musculus)

Lipid-related gene in the LIPID MAPS Proteome Database (LMP001781). Gene ID 15494. UniProt P26150.

Synonyms: 9030618K22Rik; AI790201
Alternate names: 3 beta-hydroxysteroid dehydrogenase/Delta 5-->4-isomerase type 3; 3-beta-HSD III; progesterone reductase; steroid delta-isomerase; delta-5-3-ketosteroid isomerase; 3 beta-hydroxysteroid dehydrogenase 3; 3-beta-hydroxy-5-ene steroid dehydrogenase; hydroxysteroid dehydrogenase-2, delta<5>-3-beta; 3 beta-hydroxysteroid dehydrogenase/Delta 5-->4-isomerase type III
Map Location: 3 F2.2 3 42.86 cM
EC Number: 1.1.1.145
Catalytic Activity: A 3-beta-hydroxy-Delta(5)-steroid + NAD(+) = a 3-oxo-Delta(5)-steroid + NADH.
Catalytic Activity: A 3-oxo-Delta(5)-steroid = a 3-oxo-Delta(4)- steroid.
Function: 3-beta-HSD is a bifunctional enzyme, that catalyzes the oxidative conversion of Delta(5)-ene-3-beta-hydroxy steroid, and the oxidative conversion of ketosteroids. The 3-beta-HSD enzymatic system plays a crucial role in the biosynthesis of all classes of hormonal steroids.
Pathway: Lipid metabolism; steroid biosynthesis.
Similarity: Belongs to the 3-beta-HSD family. {ECO:0000305}.
Subcellular Location: Endoplasmic reticulum membrane; Single-pass membrane protein. Mitochondrion membrane; Single-pass membrane protein.
Tissue Specificity: Liver and kidney. Greater expression in liver.
Reactome pathways: Androgen biosynthesis; Glucocorticoid biosynthesis; Mineralocorticoid biosynthesis
GO function: 3-beta-hydroxy-delta5-steroid dehydrogenase activity (IEA); steroid delta-isomerase activity (IEA)
GO process: steroid biosynthetic process (IEA)
GO component: endoplasmic reticulum (IEA); integral component of membrane (IEA); mitochondrial inner membrane (IDA)
Domains: 3-beta hydroxysteroid dehydrogenase/isomerase; NAD(P)-binding domain